Noonan syndrome
Organism: Homo sapiens
SIGNOR pathway: SIGNOR-NS

Noonan syndrome is characterized by mildly unusual facial features, short stature, heart defects, bleeding problems, skeletal malformations.Mutations in the PTPN11 gene cause about half of all cases. SOS1 gene mutations cause an additional 10 to 15 percent, and RAF1 and RIT1 genes each account for about 5 percent of cases.

Causal relations, from stimulus to outcome:
N(6)-methyl-AMP(2-) (small molecule) up-regulates the quantity of methylammonium (small molecule) as its precursor.
  Evidence (PMID 29884623; Homo sapiens): We show that Arabidopsis thaliana and human cells require an N6-mAMP deaminase (ADAL, renamed MAPDA) to catabolize N6-mAMP to inosine monophosphate in vivo by hydrolytically removing the aminomethyl group.

guanine (small molecule) up-regulates the quantity of guanosine 5'-monophosphate(2-) (small molecule) as its precursor.
  Evidence (PMID 10338013; Homo sapiens): Hypoxanthine phosphoribosyltransferase @HGPRTase; EC 2.4.2.8; hypoxanthine pyrophosphate phosphoribosyltransferase# is a purine salvage enzyme that catalyzes the reversible transfer of the 5-phosphoribosyl group between a-d-5-phosphoribosyl-1- pyrophosphate ~PRPP! and a purine base ~hypoxanthine or guanine! to form a purine nucleotide @inosine monophosphate ~IMP! or guanosine monophosphate ~GMP!#.

adenine (small molecule) up-regulates the quantity of AMP (small molecule) as its precursor.
  Evidence (PMID 15196008; Homo sapiens): In mammals, adenine phosphoribosyltransferase (APRT, EC 2.4.2.7) is present in all tissues and provides the only known mechanism for the metabolic salvage of adenine resulting from the polyamine biosynthesis pathway or from dietary sources. Phosphoribosyltransferases (PRTases) catalyze the displacement of a PRPP α-1'-pyrophosphate through a nitrogen-containing nucleophile. The reaction products are a β-1-substituted ribose 5'-phosphate and a free pyrophosphate (PP)

N(6)-methyl-dAMP(2-) (small molecule) up-regulates the quantity of 2'-deoxyinosine 5'-phosphate(2-) (small molecule) as its precursor.
  Evidence (PMID 29884623; Homo sapiens): We show that Arabidopsis thaliana and human cells require an N6-mAMP deaminase (ADAL, renamed MAPDA) to catabolize N6-mAMP to inosine monophosphate in vivo by hydrolytically removing the aminomethyl group.

hypoxanthine (small molecule) up-regulates the quantity of IMP (small molecule) as its precursor.
  Evidence (PMID 10338013; Homo sapiens): Hypoxanthine phosphoribosyltransferase @HGPRTase; EC 2.4.2.8; hypoxanthine pyrophosphate phosphoribosyltransferase# is a purine salvage enzyme that catalyzes the reversible transfer of the 5-phosphoribosyl group between a-d-5-phosphoribosyl-1- pyrophosphate ~PRPP! and a purine base ~hypoxanthine or guanine! to form a purine nucleotide @inosine monophosphate ~IMP! or guanosine monophosphate ~GMP!#.

5-phospho-α-D-ribose 1-diphosphate (small molecule) up-regulates the quantity of AMP (small molecule) as its precursor.
  Evidence (PMID 15196008; Homo sapiens): In mammals, adenine phosphoribosyltransferase (APRT, EC 2.4.2.7) is present in all tissues and provides the only known mechanism for the metabolic salvage of adenine resulting from the polyamine biosynthesis pathway or from dietary sources. Phosphoribosyltransferases (PRTases) catalyze the displacement of a PRPP α-1'-pyrophosphate through a nitrogen-containing nucleophile. The reaction products are a β-1-substituted ribose 5'-phosphate and a free pyrophosphate (PP)

5-phospho-α-D-ribose 1-diphosphate (small molecule) up-regulates the quantity of IMP (small molecule) as its precursor.
  Evidence (PMID 10338013; Homo sapiens): Hypoxanthine phosphoribosyltransferase @HGPRTase; EC 2.4.2.8; hypoxanthine pyrophosphate phosphoribosyltransferase# is a purine salvage enzyme that catalyzes the reversible transfer of the 5-phosphoribosyl group between a-d-5-phosphoribosyl-1- pyrophosphate ~PRPP! and a purine base ~hypoxanthine or guanine! to form a purine nucleotide @inosine monophosphate ~IMP! or guanosine monophosphate ~GMP!#.

5-phospho-α-D-ribose 1-diphosphate (small molecule) up-regulates the quantity of guanosine 5'-monophosphate(2-) (small molecule) as its precursor.
  Evidence (PMID 10338013; Homo sapiens): Hypoxanthine phosphoribosyltransferase @HGPRTase; EC 2.4.2.8; hypoxanthine pyrophosphate phosphoribosyltransferase# is a purine salvage enzyme that catalyzes the reversible transfer of the 5-phosphoribosyl group between a-d-5-phosphoribosyl-1- pyrophosphate ~PRPP! and a purine base ~hypoxanthine or guanine! to form a purine nucleotide @inosine monophosphate ~IMP! or guanosine monophosphate ~GMP!#.

HPRT1 (Hypoxanthine-guanine phosphoribosyltransferase) up-regulates the quantity of IMP (small molecule) by chemical modification.
  Evidence (PMID 10338013; Homo sapiens): Hypoxanthine phosphoribosyltransferase @HGPRTase; EC 2.4.2.8; hypoxanthine pyrophosphate phosphoribosyltransferase# is a purine salvage enzyme that catalyzes the reversible transfer of the 5-phosphoribosyl group between a-d-5-phosphoribosyl-1- pyrophosphate ~PRPP! and a purine base ~hypoxanthine or guanine! to form a purine nucleotide @inosine monophosphate ~IMP! or guanosine monophosphate ~GMP!#.

HPRT1 up-regulates the quantity of guanosine 5'-monophosphate(2-) (small molecule) by chemical modification.
  Evidence (PMID 10338013; Homo sapiens): Hypoxanthine phosphoribosyltransferase @HGPRTase; EC 2.4.2.8; hypoxanthine pyrophosphate phosphoribosyltransferase# is a purine salvage enzyme that catalyzes the reversible transfer of the 5-phosphoribosyl group between a-d-5-phosphoribosyl-1- pyrophosphate ~PRPP! and a purine base ~hypoxanthine or guanine! to form a purine nucleotide @inosine monophosphate ~IMP! or guanosine monophosphate ~GMP!#.

APRT (Adenine phosphoribosyltransferase) up-regulates the quantity of AMP (small molecule) by chemical modification.
  Evidence (PMID 15196008; Homo sapiens): In mammals, adenine phosphoribosyltransferase (APRT, EC 2.4.2.7) is present in all tissues and provides the only known mechanism for the metabolic salvage of adenine resulting from the polyamine biosynthesis pathway or from dietary sources. Phosphoribosyltransferases (PRTases) catalyze the displacement of a PRPP α-1'-pyrophosphate through a nitrogen-containing nucleophile. The reaction products are a β-1-substituted ribose 5'-phosphate and a free pyrophosphate (PP)

APRT up-regulates the quantity of diphosphate(3-) (small molecule) by chemical modification.
  Evidence (PMID 15196008; Homo sapiens): In mammals, adenine phosphoribosyltransferase (APRT, EC 2.4.2.7) is present in all tissues and provides the only known mechanism for the metabolic salvage of adenine resulting from the polyamine biosynthesis pathway or from dietary sources. Phosphoribosyltransferases (PRTases) catalyze the displacement of a PRPP α-1'-pyrophosphate through a nitrogen-containing nucleophile. The reaction products are a β-1-substituted ribose 5'-phosphate and a free pyrophosphate (PP)

AMPD1 (AMP deaminase 1) up-regulates the quantity of ammonium (small molecule) by chemical modification.
  Evidence (PMID 26321268; Homo sapiens): AMP deaminase (AMPD; EC 3.5.4.6) catalyzes hydrolysis of the amino group from the adenine ring of AMP resulting in production of inosine 5'-monophosphate (IMP) and ammonia.

AMPD1 up-regulates the quantity of IMP (small molecule) by chemical modification.
  Evidence (PMID 26321268; Homo sapiens): AMP deaminase (AMPD; EC 3.5.4.6) catalyzes hydrolysis of the amino group from the adenine ring of AMP resulting in production of inosine 5'-monophosphate (IMP) and ammonia.

AMPD3 (AMP deaminase 3) up-regulates the quantity of ammonium (small molecule) by chemical modification.
  Evidence (PMID 26321268; Homo sapiens): AMP deaminase (AMPD; EC 3.5.4.6) catalyzes hydrolysis of the amino group from the adenine ring of AMP resulting in production of inosine 5'-monophosphate (IMP) and ammonia.

AMPD3 up-regulates the quantity of IMP (small molecule) by chemical modification.
  Evidence (PMID 26321268; Homo sapiens): AMP deaminase (AMPD; EC 3.5.4.6) catalyzes hydrolysis of the amino group from the adenine ring of AMP resulting in production of inosine 5'-monophosphate (IMP) and ammonia.

AMPD2 (AMP deaminase 2) up-regulates the quantity of IMP (small molecule) by chemical modification.
  Evidence (PMID 26321268; Homo sapiens): AMP deaminase (AMPD; EC 3.5.4.6) catalyzes hydrolysis of the amino group from the adenine ring of AMP resulting in production of inosine 5'-monophosphate (IMP) and ammonia.

AMPD2 up-regulates the quantity of ammonium (small molecule) by chemical modification.
  Evidence (PMID 26321268; Homo sapiens): AMP deaminase (AMPD; EC 3.5.4.6) catalyzes hydrolysis of the amino group from the adenine ring of AMP resulting in production of inosine 5'-monophosphate (IMP) and ammonia.

PTPN11 (Tyrosine-protein phosphatase non-receptor type 11) down-regulates the activity of GAB1 by dephosphorylation at Tyr589 (SHDSEENyVPMNPNL), Tyr627 (KGDKQVEyLDLDLDS), Tyr659 (VADERVDyVVVDQQK).
  Evidence (PMID 10068651; Homo sapiens): Tyrosine phosphorylation of gab2 was induced by stimulation through gp130, il-2r, il-3r, tpor, scfr, and tcr. Gab1 and gab2 were shown to be substrates for shp-2 in vitro.
  Evidence (PMID 11323411; Homo sapiens): These results suggest that Tyr(P)-627 and Tyr(P)-659 of Gab1 constitute a bisphosphoryl tyrosine-based activation motif (BTAM) that binds and activates SHP2. Thus, physical association of activated SHP2 with Gab1 is necessary and sufficient to mediate the ERK mitogen-activated protein kinase activation. Phosphopeptides derived from Gab1 were dephosphorylated by active SHP2 in vitro.

PTPN11 down-regulates SPRY1 by dephosphorylation.
  Evidence (PMID 16481357; Homo sapiens): These results identify sprouty proteins as in vivo targets of corkscrew/shp-2 tyrosine phosphatases and show how corkscrew/shp-2 proteins can promote rtk signaling by inactivating a feedback inhibitor.

PTPN11 down-regulates GAB1 by dephosphorylation at Tyr627 (KGDKQVEyLDLDLDS), Tyr659 (VADERVDyVVVDQQK).
  Evidence (PMID 10068651; Homo sapiens): Tyrosine phosphorylation of gab2 was induced by stimulation through gp130, il-2r, il-3r, tpor, scfr, and tcr. Gab1 and gab2 were shown to be substrates for shp-2 in vitro.

PTPN11 down-regulates the activity of EGFR [receptor] by dephosphorylation at Tyr1016 (DVVDADEyLIPQQGF).
  Evidence (PMID 12582165; Chlorocebus aethiops, COS cell): Given that substrate trapping occurred in intact cells and that the interaction was very specific, it is highly likely that egfr and gab1 represent physiological shp2 substrates.To further confirm that phosphotyrosyl proteins trapped by SHP2 are target substrates, we carried out an immunocomplex in vitrophosphatase assay.The WT protein partially dephosphorylated both the EGFR and Gab1, whereas the DM protein did not
  Evidence (PMID 14560030; Chlorocebus aethiops, COS cell): Inhibition is achieved through the dephosphorylation of RasGAP binding sites at the level of the plasma membrane. We have identified Tyr992 of the epidermal growth factor receptor (EGFR) to be one such site, since its mutation to Phe renders the EGFR refractory to the effect of dominant-negative SHP2. To our knowledge, this is the first report to outline the site and molecular mechanism of action of SHP2 in EGFR signaling,

MAPDA (N6-Methyl-AMP deaminase) up-regulates the quantity of 2'-deoxyinosine 5'-phosphate(2-) (small molecule) by chemical modification.
  Evidence (PMID 29884623; Homo sapiens): We show that Arabidopsis thaliana and human cells require an N6-mAMP deaminase (ADAL, renamed MAPDA) to catabolize N6-mAMP to inosine monophosphate in vivo by hydrolytically removing the aminomethyl group.

MAPDA up-regulates the quantity of methylammonium (small molecule) by chemical modification.
  Evidence (PMID 29884623; Homo sapiens): We show that Arabidopsis thaliana and human cells require an N6-mAMP deaminase (ADAL, renamed MAPDA) to catabolize N6-mAMP to inosine monophosphate in vivo by hydrolytically removing the aminomethyl group.

MAPDA up-regulates the quantity of IMP (small molecule) by chemical modification.
  Evidence (PMID 29884623; Homo sapiens): We show that Arabidopsis thaliana and human cells require an N6-mAMP deaminase (ADAL, renamed MAPDA) to catabolize N6-mAMP to inosine monophosphate in vivo by hydrolytically removing the aminomethyl group.

RIT1 (GTP-binding protein Rit1) up-regulates the activity of BRAF by binding.
  Evidence (PMID 23791108; Mus musculus, NIH-3T3 cell): It is possible that RIT1 interacts with RAF1 and that gain-of-function mutations in RIT1 and RAF1 exert similar effects in heart development.

SHOC2 (Leucine-rich repeat protein SHOC-2) up-regulates the activity of PPP1CA by binding.
  Evidence (PMID 16630891; Homo sapiens, HEK-293 cell): Using a proteomics approach, we have identified a complex comprised of Shoc2/Sur-8 and the catalytic subunit of protein phosphatase 1 (PP1c) as a highly specific M-Ras effector. M-Ras targets Shoc2-PP1c to stimulate Raf activity by dephosphorylating the S259 inhibitory site

EGFR (Epidermal growth factor receptor) [receptor] up-regulates the activity of GAB1 by phosphorylation at Tyr373 (ASDTDSSyCIPTAGM), Tyr472 (EPIQEANyVPMTPGT), Tyr307 (MRHVSISyDIPPTPG), Tyr589 (SHDSEENyVPMNPNL).
  Evidence (PMID 9890893; Homo sapiens): Gab-1 is a multisubstrate docking protein downstream in the signaling pathways of different receptor tyrosine kinases, including the epidermal growth factor receptor (egfr)the entire protein was phosphorylated by regfr at eight tyrosine residues (y285, y373, y406, y447, y472, y619, y657, and y689).
  Evidence (PMID 10734310; in vitro): Gab1 is also phosphorylated in response to epidermal growth factor (egf) but is unable to induce tubule formation. nine tyrosines are phosphorylated by both receptors. Three of them (y307, y373, y407) bind phospholipase c-gamma (plc-gamma).

EGFR [receptor] up-regulates the activity of EGFR [receptor] by phosphorylation at Tyr1172 (ISLDNPDyQQDFFPK), Tyr1110 (GSVQNPVyHNQPLNP), Tyr1197 (STAENAEyLRVAPQS), Tyr1092 (TFLPVPEyINQSVPK), Tyr869 (LGAEEKEyHAEGGKV), Tyr1016 (DVVDADEyLIPQQGF), Tyr1069 (EDSFLQRySSDPTGA).
  Evidence (PMID 10653583; Homo sapiens, HeLa cell; Dimerization mediated by a beta hairpin, which protudes from the S1 domains of each ligand bound monomer): After binding of epidermal growth factor (EGF), the EGF receptor (EGFR) becomes autophosphorylated via tyrosine.
  Evidence (PMID 16122376; Mus musculus, 32D cell; Dimerization mediated by a beta hairpin, which protudes from the S1 domains of each ligand bound monomer): EGFR possesses three major and two minor tyrosine autophosphorylation sites located at Y1068, Y1148, Y1173, and at Y992 and Y1086 respectively. In addition, EGFR Y1114 is preceded by glutamic acid (Figure 1), which should be preferred by the EGFR kinase as indicated in previous work
  Evidence (PMID 10635327; Homo sapiens): Initially, an autophosphorylation reaction creates docking sites for several signaling proteins, including a Cbl binding site at tyrosine 1045 of EGFR.

EGFR [receptor] up-regulates GAB1 by phosphorylation at Tyr627 (KGDKQVEyLDLDLDS), Tyr285 (TEADGELyVFNTPSG), Tyr406 (DASSQDCyDIPRAFP), Tyr447 (SEELDENyVPMNPNS), Tyr659 (VADERVDyVVVDQQK).
  Evidence (PMID 9890893; Homo sapiens, glioblastoma cell, A-431 cell): Gab-1 is a multisubstrate docking protein downstream in the signaling pathways of different receptor tyrosine kinases, including the epidermal growth factor receptor (egfr)the entire protein was phosphorylated by regfr at eight tyrosine residues (y285, y373, y406, y447, y472, y619, y657, and y689).

EGFR [receptor] up-regulates the activity of GRB2 by binding.
  Evidence (PMID 24697349; Homo sapiens): Adaptor protein Grb2 binds phosphotyrosines in the epidermal growth factor (EGF) receptor (EGFR) and thereby links receptor activation to intracellular signaling cascades.
  Evidence (PMID 16729043; in vitro, HeLa cell): We determined interaction partners to all cytosolic tyrosine residues of the four members of the ErbB-receptor family in an unbiased fashion by quantitative proteomics using pull-down experiments with pairs of phosphorylated and nonphosphorylated synthetic peptides. Each receptor had characteristic preferences for interacting proteins and most interaction partners had multiple binding sites on each receptor. EGFR and ErbB4 had several docking sites for Grb2, while ErbB3 was characterized by six binding sites for PI3K.
  Evidence (PMID 7518560; Mus musculus, NIH-3T3 cell): Erbb1 recruites grb2 through sh2 domain;from these studies, we concluded that grb2 binds directly to the egfr at y-1068, to a lesser extent at y-1086, and indirectly at y-1173. Egfr has six binding sites for the adapter protein grb2, and erbb4 has five, each with different binding strength several tyrosine-based motifs recruit a number of signal transducers to the phosphorylated form of erbb1 such as the adaptor proteins growth-factor-receptor bound-2 (grb2) and src-homology-2-containing (shc).

EGFR [receptor] up-regulates the activity of SHC1 by binding.
  Evidence (PMID 11350724; Homo sapiens): Adaptors such as Shc, Grb2, Crk or the recently characterised Dok-R protein (Jones Dumont 1999) show a modular structure containing protein– protein interaction domains and putative phosphorylation sites and act as signalling platforms which extend the receptor's repertoire of activated intracellular pathways.

EGFR [receptor] acts, with unknown effect, on GRB2 by phosphorylation at Tyr209 (TGMFPRNyVTPVNRN).
  Evidence (PMID 11726515; Homo sapiens, A-431 cell): Phosphorylation of grb2 by bcr/abl or egf receptor reduced its sh3-dependent binding to sos in vivo, but not its sh2-dependent binding to bcr/abl. Tyr209 within the c-terminal sh3 domain of grb2 was identified as one of the tyrosine phosphorylation sites

EGFR [receptor] up-regulates SHC1 by binding.
  Evidence (PMID 7518560; Mus musculus, NIH-3T3 cell): Both competition experiments with synthetic phosphopeptides and dephosphorylation protection analysis demonstrated that y-1173 and y-992 are major and minor binding sites, respectively, for shc on the egfr.

IMP (small molecule) up-regulates Nucleotide_synthesis (phenotype) (indirect).
  Evidence (PMID 19480389; Homo sapiens): IMPDH controls the gateway to guanine nucleotides, making it an "enzyme of consequence" for virtually every organism. IMP is the product of de novo purine nucleotide biosynthesis and the precursor to both adenine and guanine nucleotides

AMP (small molecule) up-regulates the quantity of IMP (small molecule) as its precursor.
  Evidence (PMID 26321268; Homo sapiens): AMP deaminase (AMPD; EC 3.5.4.6) catalyzes hydrolysis of the amino group from the adenine ring of AMP resulting in production of inosine 5'-monophosphate (IMP) and ammonia.

SPRY1 (Protein sprouty homolog 1) down-regulates SOS1 by binding.
  Evidence (PMID 11585837; Homo sapiens): Taken together, these results establish mammalian sprouty proteins as important negative regulators of growth factor signaling and suggest that sprouty proteins act downstream of the grb2.Sos Complex to selectively uncouple growth factor signals from ras activation and the map kinase pathway.

BRAF (Serine/threonine-protein kinase B-raf) up-regulates the activity of MEK1/2 (protein family) by phosphorylation.
  Evidence (PMID 21900390; Homo sapiens): BRAFV600E has been shown to initiate thyroid follicular cell transformation. The BRAFV600E mutation disrupts the hydrophobic interaction, enabling the BRAF kinase to fold into a catalytically active formation, resulting in an almost 500-fold increase in kinase activity. Mutant BRAF can dimerize and activate MEK without Ras activation.
  Evidence (PMID 8131746; Mus musculus): Activation of mek family kinases requires phosphorylation of two conserved ser/thr residueserine residues 218 and 222 of human mek1 are the primary sites for phosphorylation by c-raf.
  Evidence (PMID 8413257; in vitro): Raf-1 phosphorylation of MEK activated it, as judged by its ability to stimulate the phosphorylation of myelin basic protein by glutathione S-transferase-ERK1.

BRAF up-regulates MEK1/2 (protein family) by phosphorylation.
  Evidence (PMID 8668348; Homo sapiens): We show that, consequently, b-raf interacts with mek-1 and mek-2 with a better affinity than does c-raf-1, thus strengthening the notion that b-raf is a stronger mek activator than c-raf-l.

PPP1CA (Serine/threonine-protein phosphatase PP1-alpha catalytic subunit) up-regulates the activity of RAF1 by dephosphorylation at Ser259 (SQRQRSTsTPNVHMV).
  Evidence (PMID 16630891; Homo sapiens): We have identified a complex comprised of Shoc2/Sur-8 and the catalytic subunit of protein phosphatase 1 (PP1c) as a highly specific M-Ras effector. M-Ras targets Shoc2-PP1c to stimulate Raf activity by dephosphorylating the S259 inhibitory site of Raf proteins

PPP1CA down-regulates ERK1/2 (protein family) by dephosphorylation.
  Evidence (PMID 12840032; Homo sapiens; inferred from 70% of family members): P-erk1/2 proteins were efficiently dephosphorylated in vitro by protein phosphatases 1 and 2a (pp1/2a) and mapk phosphatase 3 (mkp3). the dual specificity phosphatases that specifically dephosphorylate and inactivate the p-erk1/2 are called mapk phosphatases

RAF1 (RAF proto-oncogene serine/threonine-protein kinase) up-regulates MEK1/2 (protein family) by phosphorylation.
  Evidence (PMID 11018021; Homo sapiens; Catalyzes the concomitant phosphorylation of a threonine and a tyrosine residue in a Thr-Glu-Tyr sequence located in MAP kinases.): The best characterized Raf substrates are MEK1 and MEK2. The activation of MEK1/2 by Raf is required to mediate many of the cellular responses to Raf activation, suggesting that MEK1/2 are the dominant Raf effector proteins.

RAF1 up-regulates the activity of MEK1/2 (protein family) by phosphorylation.
  Evidence (PMID 11018021; Homo sapiens, ovary): The best characterized Raf substrates are MEK1 and MEK2. The activation of MEK1/2 by Raf is required to mediate many of the cellular responses to Raf activation, suggesting that MEK1/2 are the dominant Raf effector proteins.

SHC1 (SHC-transforming protein 1) up-regulates SOS1 by binding.
  Evidence (PMID 17673906; Mus musculus, 3T3-Swiss albino cell): TGF-beta-induced ShcA phosphorylation induces ShcA association with Grb2 and Sos, thereby initiating the well-characterised pathway linking receptor tyrosine kinases with Erk MAP kinases.

GRB2 (Growth factor receptor-bound protein 2) up-regulates GAB1 by binding.
  Evidence (PMID 12766170; Homo sapiens; Grb2-associated binding (Gab) scaffolding/adapter proteins are a family of three members including mammalian Gab1, Gab2, and Gab3 that are highly conserved.): The gab1 docking protein forms a platform for the assembly of a multiprotein signaling complex downstream from receptor tyrosine kinases. In general, recruitment of gab1 occurs indirectly, via the adapter protein grb2

GRB2 up-regulates the activity of SOS1 by relocalization.
  Evidence (PMID 10570290; Homo sapiens, U-937 cell; GRB2 associated guanine nucleotide exchange factor Sos activates Ras through the exchange of GDP for GTP): Grb2 binds and activates sos, which then activates ras, and this activates p110 independently of p85.
  Evidence (PMID 8479541; Homo sapiens; GRB2 associated guanine nucleotide exchange factor Sos activates Ras through the exchange of GDP for GTP): Furthermore, our results indicate that the interaction domains of sos1 and grb2 have evolved so as to bind ligands not with maximal strength but with specificities and affinities that maintain cooperativity. Grb2 binds and activates sos, which then activates ras, and this activates p110 independently of p85.
  Evidence (PMID 23452850; Mus musculus, embryonic cell line; GRB2 associated guanine nucleotide exchange factor Sos activates Ras through the exchange of GDP for GTP): Interaction domains of sos1/grb2 are finely tuned for cooperative control of embryonic stem cell fate.

SOS1 (Son of sevenless homolog 1) up-regulates KRAS as a guanine nucleotide exchange factor.
  Evidence (PMID 25624485; Homo sapiens; Ras proteins bind GDP/GTP and possess intrinsic GTPase activity.): Because the KRAS-GDP to KRAS-GTP transition catalyzed by the GEF, son of sevenless 1 (SOS1), represents the rate-limiting step for nucleotide exchange, disrupting the activating SOS1/KRAS protein interaction has also been the focus of drug development efforts

SOS1 up-regulates the activity of HRAS as a guanine nucleotide exchange factor.
  Evidence (PMID 23132018; Homo sapiens): The enhancement of H-Ras GTP levels induced by oncogenic K-Ras was abrogated when the expression of endogenous Sos was suppressed, implicating Sos as an essential intermediate in the cross talk between oncogenic K-Ras and WT H-Ras.

SOS1 up-regulates the activity of NRAS as a guanine nucleotide exchange factor.
  Evidence (PMID 21779497; Homo sapiens): Grb2 binds and activates sos, which then activates ras, and this activates p110 independently of p85.
  Evidence (PMID 11560935; Homo sapiens, neuron): Sos and Ras-GRF are two families of guanine nucleotide exchange factors that activate Ras proteins in cells. Sos proteins are ubiquitously expressed and are activated in response to cell-surface tyrosine kinase stimulation Sos1 and Ras-GRF1 activate the Ras proteins Ha-Ras, N-Ras, and Ki-Ras

ERK1/2 (protein family: MAPK3, MAPK1) down-regulates SOS1 by phosphorylation at Ser1193 (QPTSKAYsPRYSISD), Ser1178 (IMSKHLDsPPAIPPR).
  Evidence (PMID 20724475; Homo sapiens): ERK activation was sufficient for the SOS1 phosphorylation and resulting inhibition of EGF-induced Ras activation. This result also showed that SOS1 could be phosphorylated by ERK in the absence of association with EGFR at the plasma membrane, which is a phosphotyrosine-dependent process.

ERK1/2 (protein family) down-regulates the activity of SOS1 by phosphorylation at Ser1167 (ESAPAESsPSKIMSK), Ser1197 (KAYSPRYsISDRTSI), Ser1132 (TLPHGPRsASVSSIS).
  Evidence (PMID 8816480; Chlorocebus aethiops, COS cell): In this report, we describe the identification of five map kinase sites (s-1137, s-1167, s-1178, s-1193, and s-1197) on hsos1Replacing the MAP kinase phosphorylation sites with alanine residues results in an increase in the binding affinity of Grb2 to hSos1
  Evidence (PMID 20724475; Homo sapiens, lung, breast): ERK activation was sufficient for the SOS1 phosphorylation and resulting inhibition of EGF-induced Ras activation. This result also showed that SOS1 could be phosphorylated by ERK in the absence of association with EGFR at the plasma membrane, which is a phosphotyrosine-dependent process.

ERK1/2 (protein family) up-regulates ELK1 [nuclear factor] by phosphorylation at Thr336 (GGPGPERtPGSGSGS), Ser324 (RDLELPLsPSLLGGP), Ser389 (LSPIAPRsPAKLSFQ), Ser383 (IHFWSTLsPIAPRSP), Ser422 (LSTPVVLsPGPQKP).
  Evidence (PMID 7618106; Homo sapiens): The tcf protein elk-1 is phosphorylated by the jnk and erk groups of mitogen-activated protein (map) kinases causing increased dna binding, ternary complex formation, and transcriptional activation
  Evidence (PMID 7889942; Homo sapiens): Erki phosphorylates five c-terminal sites in elk-i (s324, t336, s383, s389 and s422) with varying degrees of efficiency.

ERK1/2 (protein family) up-regulates the activity of ELK1 [nuclear factor] by phosphorylation.
  Evidence (PMID 23616010; Homo sapiens): Erk also undergoes rapid translocation into the nucleus, where it phosphorylates and activates a variety of transcription factor targets, including sp1, e2f, elk-1, and ap1.

MEK1/2 (protein family: MAP2K2, MAP2K1) up-regulates the activity of ERK1/2 (protein family) by phosphorylation.
  Evidence (PMID 11730323; Mus musculus): Raf proteins have been shown to phosphorylate and activate MAPKKs (MAP kinase kinases) called MEKs (MAPK or ERK kinases) which in turn phosphorylate and activate MAPKs (MAP kinases) called ERKs

MEK1/2 (protein family) up-regulates ERK1/2 (protein family) by phosphorylation.
  Evidence (PMID 11971971; Homo sapiens): Mapk1 is phosphorylated by map2k1/mek1 and map2k2/mek2 on thr-185 and tyr-187 in response to external stimuli like insulin or ngf. Both phosphorylations are required for activity.

NRAS (GTPase NRas) up-regulates the activity of BRAF by binding.
  Evidence (PMID 21779497; Homo sapiens): The raf family of proteins (raf-1, a-raf, and b-raf) is serine/threonine kinases that bind to the effector region of ras-gtp, thus inducing translocation of the protein to the plasma membrane. Once there, raf proteins are activated and phosphorylated by different protein kinases.

NRAS up-regulates RAF1 by relocalization.
  Evidence (PMID 21779497; Homo sapiens; Translocation from Cytosol to Membrane): The raf family of proteins (raf-1, a-raf, and b-raf) bind to the effector region of ras-gtp, thus inducing translocation of the protein to the plasma membrane. Once there, raf proteins are activated and phosphorylated by different protein kinases.

HRAS (GTPase HRas) up-regulates the activity of BRAF by binding.
  Evidence (PMID 21779497; Homo sapiens): The raf family of proteins (raf-1, a-raf, and b-raf) is serine/threonine kinases that bind to the effector region of ras-gtp, thus inducing translocation of the protein to the plasma membrane. Once there, raf proteins are activated and phosphorylated by different protein kinases.

HRAS up-regulates BRAF by binding.
  Evidence (PMID 18098337; Homo sapiens): BRAF kinase is a downstream target of KRAS and activates the MAPK pathway.
  Evidence (PMID 7706312; Mus musculus, NIH-3T3 cell): Association of B-Raf with immobilized Ras occurred independently of prior stimulation of cells with serum, suggesting that primarily the production of GTP-Ras by mitogen stimulation is critical for the formation of B-Raf_GTP-Ras complexes.

HRAS up-regulates RAF1 by binding.
  Evidence (PMID 9020159; Homo sapiens): We have examined whether the other two members of the Raf family, A-Raf and B-Raf, are regulated in a similar way to Raf-1. A-Raf behaves like Raf-1, being weakly activated by oncogenic Ras more strongly activated by oncogenic Src, and these signals synergize to give maximal activation. B-Raf by contrast is strongly activated by oncogenic Ras alone and is not activated by oncogenic Src.
  Evidence (PMID 21779497; Homo sapiens): The first RAS effector pathway to be identified was the RAF-MEK-ERK pathway. This pathway is an essential, shared element of mitogenic signaling involving tyrosine kinase receptors, leading to a wide range of cellular responses, including growth, differentiation, inflammation, and apoptosis.23 The RAF family of proteins (Raf-1, A-Raf, and B-Raf) is serine/threonine kinases that bind to the effector region of RAS-GTP, thus inducing translocation of the protein to the plasma membrane.

KRAS (GTPase KRas) up-regulates the activity of BRAF by binding.
  Evidence (PMID 21779497; Homo sapiens): The raf family of proteins (raf-1, a-raf, and b-raf) is serine/threonine kinases that bind to the effector region of ras-gtp, thus inducing translocation of the protein to the plasma membrane. Once there, raf proteins are activated and phosphorylated by different protein kinases.

KRAS up-regulates RAF1 by binding.
  Evidence (PMID 16293107; Homo sapiens): Among other effectors, active ras binds and activates the raf kinase, iniziating a kinase cascade involving serine phosporylation of mek1/2 (mapkk) and tyrosine and threonine phosphorylation of erk1/2. the raf family of proteins (raf-1, a-raf, and b-raf) is serine/threonine kinases that bind to the effector region of ras-gtp, thus inducing translocation of the protein to the plasma membrane. Once there, raf proteins are activated and phosphorylated by different protein kinases.. Association of ras with the mapk kinase kinase, raf, initiates the raf mek erk map kinase cascade.
  Evidence (PMID 10882715; Homo sapiens): Among other effectors, active ras binds and activates the raf kinase, iniziating a kinase cascade involving serine phosporylation of mek1/2 (mapkk) and tyrosine and threonine phosphorylation of erk1/2. the raf family of proteins (raf-1, a-raf, and b-raf) is serine/threonine kinases that bind to the effector region of ras-gtp, thus inducing translocation of the protein to the plasma membrane. Once there, raf proteins are activated and phosphorylated by different protein kinases.. Association of ras with the mapk kinase kinase, raf, initiates the raf mek erk map kinase cascade.

Genes: AMPD1, AMPD2, AMPD3, APRT, BRAF, EGFR, ELK1, GAB1, GRB2, HPRT1, HRAS, KRAS, MAP2K1, MAP2K2, MAPDA, MAPK1, MAPK3, NRAS, PPP1CA, PTPN11, RAF1, RIT1, SHC1, SHOC2, SOS1, SPRY1